MNXR118755: tRNA(Phe) (7-(3-amino-3-carboxypropyl)wyosine(37)-C(2))-hydroxylase

Reaction: 2-oxoglutarate (MNXM1368744) + 7-[(3S)-(3-amino-3-carboxypropyl)]-wyosine37 in tRNAPhe (MNXM147390) + O2 (MNXM735438) = CO2 (MNXM13) + 7-(2-hydroxy-3-amino-3-carboxypropyl)-wyosine37 in tRNAPhe (MNXM147874) + succinate (MNXM25)
Mass and charge balanced.
Compounds:
- 2-oxoglutarate (MNXM1368744; chebi:16810), C5H4O5, charge -2, SMILES O=C([O-])CCC(=O)C(=O)[O-]
- 7-[(3S)-(3-amino-3-carboxypropyl)]-wyosine37 in tRNAPhe (MNXM147390; metacycM:yW-72), C18H22N6O13P2*2, charge -2, SMILES [*]OP(=O)([O-])OC[C@H]1O[C@@H](N2C=NC3=C2N(C)C2=NC(C)=C(CC[C@H]([NH3+])C(=O)[O-])N2C3=O)[C@H](O)[C@@H]1OP(=O)([O-])O[*]
- O2 (MNXM735438; chebi:15379), O2, charge 0, SMILES O=O
- CO2 (MNXM13; chebi:16526), CO2, charge 0, SMILES O=C=O
- 7-(2-hydroxy-3-amino-3-carboxypropyl)-wyosine37 in tRNAPhe (MNXM147874; metacycM:OHyWstar-tRNA), C18H22N6O14P2*2, charge -2, SMILES [*]OP(=O)([O-])OC[C@H]1O[C@@H](N2C=NC3=C2N(C)C2=NC(C)=C(CC(O)[C@H]([NH3+])C(=O)[O-])N2C3=O)[C@H](O)[C@@H]1OP(=O)([O-])O[*]
- succinate (MNXM25; chebi:30031), C4H4O4, charge -2, SMILES O=C([O-])CCC(=O)[O-]
EC numbers: 1.14.11.42 (tRNA(Phe) (7-(3-amino-3-carboxypropyl)wyosine(37)-C(2))-hydroxylase)

The same reaction in each source database:
- MetaCyc RXN-14538: 7-[(3S)-(3-amino-3-carboxypropyl)]-wyosine37 in tRNAPhe + 2-oxoglutarate + dioxygen => 7-(2-hydroxy-3-amino-3-carboxypropyl)-wyosine37 in tRNAPhe + succinate + CO2
- ModelSEED rxn41274: O2 + 2-Oxoglutarate + yW-72 = CO2 + Succinate + OHyWstar-tRNA
